L-tryptophan biosynthesis in Burkholderia thailandensis (strain ATCC 700388 / DSM 13276 / CCUG 48851 / CIP 106301 / E264)

Class: Amino-acid biosynthesis

Sub-pathway: L-tryptophan from chorismate
Step 2 of 5: Anthranilate phosphoribosyltransferase, gene trpD (BTH_I2911), UniProt Q2SUI1, EC 2.4.2.18
  N-(5-phospho-beta-D-ribosyl)anthranilate + diphosphate = 5-phospho-alpha-D-ribose 1-diphosphate + anthranilate [RHEA:11768]
  Cofactors: Mg(2+)
  Evidence for the pathway: by sequence model
Step 4 of 5: Indole-3-glycerol phosphate synthase, gene trpC (BTH_I2912), UniProt Q2SUI0, EC 4.1.1.48
  1-(2-carboxyphenylamino)-1-deoxy-D-ribulose 5-phosphate + H(+) = (1S,2R)-1-C-(indol-3-yl)glycerol 3-phosphate + CO2 + H2O [RHEA:23476]
  Evidence for the pathway: by sequence model
Step 5 of 5: Tryptophan synthase alpha chain, gene trpA (BTH_II0681), UniProt Q2T7G9, EC 4.2.1.20
  (1S,2R)-1-C-(indol-3-yl)glycerol 3-phosphate + L-serine = D-glyceraldehyde 3-phosphate + L-tryptophan + H2O [RHEA:10532]
  Function: The alpha subunit is responsible for the aldol cleavage of indoleglycerol phosphate to indole and glyceraldehyde 3-phosphate.
  Evidence for the pathway: by sequence model
